Curated chemical-gene interactions, Comparative Toxicogenomics Database
Organism: Sus scrofa

The compound results in increased activity of protein:
- CASP3 (PMID 16371440)

Interactions in context:
- Bilirubin inhibits the reaction [the compound results in increased activity of CASP3 protein] (PMID 16371440)
- [cobaltiprotoporphyrin results in increased expression of HMOX1 protein] inhibits the reaction [the compound results in increased activity of CASP3 protein] (PMID 16371440)
- HMOX1 protein inhibits the reaction [the compound results in increased activity of CASP3 protein] (PMID 16371440)
- sodium boranocarbonate inhibits the reaction [the compound results in increased activity of CASP3 protein] (PMID 16371440)
- tin protoporphyrin IX inhibits the reaction [[cobaltiprotoporphyrin results in increased expression of HMOX1 protein] inhibits the reaction [the compound results in increased activity of CASP3 protein]] (PMID 16371440)
- HMOX1 results in decreased susceptibility to the compound (PMID 16371440)

Compound: Excitatory Amino Acid Agents (MeSH D018683)
